Complex: Src-dynamin-synapsin-alpha-adaptin complex
Species: Rattus norvegicus
Database: CORUM
Description: The identification of a complex containing Src, dynamin, and alpha-adaptin indicates that Src may play a more general role in membrane traffic as well.
Functions: synaptic vesicle transport; synaptic vesicle exocytosis
Purification: anti bait coimmunoprecipitation
Reference: PMID 9539797

Subunits (4):
- Ap2a2 (adaptor related protein complex 2 subunit alpha 2): AP-2 complex subunit alpha-2 
- Dnm1 (dynamin 1): Dynamin-1
- Src (SRC proto-oncogene, non-receptor tyrosine kinase): Proto-oncogene tyrosine-protein kinase Src
- Syn1 (synapsin I): Synapsin-1
